Vilazodone Drug Metabolism Action Pathway (SMP0144064, PW145732)

Organism: Homo sapiens
Category: Drug Action

Compounds and other labels in the diagram:
Vilazodone